Source: MiMeDB, the Microbial Metabolites Database

Reactions (main precursor => main product)
Adenosine triphosphate => Hydrogen Ion; enzyme: Polyribonucleotide 5'-hydroxyl-kinase PH0197; found in 9 microbes, among them Pyrococcus horikoshii, Methanocaldococcus jannaschii, Thermococcus kodakarensis, Pyrococcus furiosus, Pyrococcus abyssi, Schizosaccharomyces pombe, Escherichia virus T4, Autographa californica multiple nucleopolyhedrovirus; source RHEA

Reaction type: Ligation; Phosphorylation